oxovanadium IV
Homo sapiens, Comparative Toxicogenomics Database, MeSH C075743

Interactions in context:
- [oxovanadium IV binds to anthranilic acid analog] which results in decreased activity of PTPN1 protein (PMID 22864521)
- [oxovanadium IV binds to salicylideneaniline analog] which results in decreased activity of PTPN1 protein (PMID 22864521)
- [oxovanadium IV binds to Schiff Bases] which results in decreased activity of PTPN1 protein (PMID 22864521)
- [oxovanadium IV binds to anthranilic acid analog] which results in decreased activity of PTPN11 protein (PMID 22864521)
- [oxovanadium IV binds to salicylideneaniline analog] which results in decreased activity of PTPN11 protein (PMID 22864521)
- [oxovanadium IV binds to Schiff Bases] which results in decreased activity of PTPN11 protein (PMID 22864521)
- [oxovanadium IV binds to anthranilic acid analog] which results in decreased activity of PTPN2 protein (PMID 22864521)
- [oxovanadium IV binds to salicylideneaniline analog] which results in decreased activity of PTPN2 protein (PMID 22864521)
- [oxovanadium IV binds to Schiff Bases] which results in decreased activity of PTPN2 protein (PMID 22864521)
- [oxovanadium IV binds to anthranilic acid analog] which results in decreased activity of PTPN6 protein (PMID 22864521)
- [oxovanadium IV binds to salicylideneaniline analog] which results in decreased activity of PTPN6 protein (PMID 22864521)
- [oxovanadium IV binds to Schiff Bases] which results in decreased activity of PTPN6 protein (PMID 22864521)
- [oxovanadium IV binds to anthranilic acid analog] which results in decreased activity of PTPN9 protein (PMID 22864521)
- [oxovanadium IV binds to salicylideneaniline analog] which results in decreased activity of PTPN9 protein (PMID 22864521)
- [oxovanadium IV binds to Schiff Bases] which results in decreased activity of PTPN9 protein (PMID 22864521)
